propanethial S-oxide biosynthesis

Organisms with evidence: Allioideae, Allium cepa
Source: PlantCyc 17.0

Identifier: PWY-5707
Pathway class: Sulfur-Containing Secondary Compound Biosynthesis
Part of: superpathway of Allium flavor precursors
Expected taxonomic range: Allioideae
References: PMID 17174334, 1385120, 16010345, 9799098, 12384686, 15234988, 15652575

Summary:
Plants belonging to Allioideae, have been valued both for flavor and medicinal purposes throughtout the world. Uncrushed whole onion bulbs contain cysteine sulfoxides and γ-glutamylcysteines as the major organosulfur compounds, in equal amounts. The odorless nonprotein (+)-trans-isoalliin is the substrate which is acted upon by the allinase enzyme [PMID 1385120]. The enzyme and substrate are compartmentalized in the vacoules and cell cytoplasm respectively [PMID 17174334]. The characteristic pungent odor is emitted only when the tissue is crushed and the enzyme binds to the substrate. The degradation of allium organosulphur compounds occurs mainly in bulbs of many of the Allioideae and the allinase enzyme has been purified from bulbs as well as leaves and also from a number of other plants including Acacia and Brassicaceae members [PMID 1385120]. Allinases are now reported from a wide variety of organsims including bacteria and fungi. The variety and composition of organosulfur compounds in Allium is explained by the kinetics of cysteine sulfoxide hydrolysis and the reactivity of the initial sulfenic acids [PMID 16010345]. Allium cepa contains S-alkyl(methyl, propyl) cysteine sulfoxide and the S-1-propenyl derivative, but not the S-2-propenyl(allyl) cysteine sulfoxide [PMID 9799098] Allinases require pyridoxal 5'-phosphate as a cofactor, after binding alliin it is converted to allylsulfenate [PMID 17174334], which reacts spontaneously to form allicin, a parent compound of a number of other sulfur-containing compounds such as thiosulfinates, allyl sulfides, dithiines and ajoenes [PMID 17174334]. The irritating (lachrymatory factor) (Z)-propanethial oxide in chopped onions is a organosulfur compound that is released by the action of alliinase after cutting [PMID 12384686]. The (Z)-propanethial oxide is formed only in the prescence of sulfenic acid isomerase, alliinase and (+)-trans-isoalliin, the absence of any one component prevents the formation of (Z)-propanethial oxide [PMID 12384686]. The biosynthesis of the flavor precusors (+)-trans-isoalliin is still not completely understood [PMID 15234988] although, there are proposed pathways with partial experimental proof. Hence, currently only the degradation of the (+)-trans-isoalliin [PMID 15652575] is shown here.

Steps:
1. glutathione + methylacrylyl-CoA + H2O => 2-(glutathion-S-yl)-2-carboxypropane + coenzyme A + H+ (EC 4.4.1; RXN-16193)
   no enzyme is linked to this step in the database
2. 2-(glutathion-S-yl)-2-carboxypropane + H2O => γ-L-glutamyl-(S)-2-carboxypropyl-L-cysteine + glycine (EC 3.4.16; RXN-16192)
   no enzyme is linked to this step in the database
3. γ-L-glutamyl-(S)-2-carboxypropyl-L-cysteine => γ-L-glutamyl-(S)-trans-1-propenyl-L-cysteine + formate (EC 4.1.99; RXN-16191)
   no enzyme is linked to this step in the database
4. γ-L-glutamyl-(S)-trans-1-propenyl-L-cysteine + H2O => L-glutamate + S-trans-1-propenyl-L-cysteine (EC 3.4.11.7; RXN-16190)
   no enzyme is linked to this step in the database
5. S-trans-1-propenyl-L-cysteine + dioxygen + H2O => (+)-trans-isoalliin + hydrogen peroxide (EC 1.8.3; RXN-8910)
   enzyme: isoalliin oxidase [Allioideae], gene not recorded. Note: The oxidationof S-allyl-L-cysteine to isoalliin was examined with callus tissue of Allium cepa bulbs. The enzymatic degradation and isomer formation was analyzed and shown to be (+)S-allyl-L-cysteine sulfoxide and no (-)S-allyl-L-cysteine sulfoxide was formed in the cells. The presence of a specific oxidase in the cells is suggested but its remains to be confirmed.
   enzyme: oxidase [Allium cepa], encoded by oxidase. Note: The oxidationof S-allyl-L-cysteine to alliin was examined with callus tissue of Allium cepa bulbs. The enzymatic degradation and isomer formation was analyzed and shown to be (+)S-allyl-L-cysteine sulfoxide and no (-)S-allyl-L-cysteine sulfoxide was formed in the cells. The presence of a specific oxidase in the cells is suggested but its remains to be confirmed.
6. (+)-trans-isoalliin => (E)-prop-1-en-1-SO-peroxol + 2-aminoprop-2-enoate + H+ (EC 4.4.1.4; RXN-8909)
   enzyme: cysteine sulfoxide lyase [Allium cepa], encoded by cysteine sulfoxide lyase; evidence: PMID 10759524. Note: A cDNA clone was isolated from onion Allium cepa root. The cDNA was recombinantly expressed and the molecular weight of the protein was detrmined at 56.5 kDa. The protein was shown to have both cysteine lyase as well as cysteine sulfoxide lyase activities. The protein catalyzed the conversion of sulfoxides substrates methiin, ethiin and propiin as well as L-cysteine and S-methyl-L-cysteine, unlike other alliinases from Allium which are inactive against L-cysteine.
   enzyme: alliin lyase [Allium cepa], encoded by ALLACA1; evidence: PMID 1385120. Note: A cDNA clone was isolated from the onion Allium cepa bulbs. The cDNA encodes a 1442-bp open reading frame which contains the information for the mature allinase and the signal peptide. The molecular weight of the protein was determined at 54.8 kDa and the protein was shown to catalyze the conversion of (+)-trans-isoalliin to (E)-prop-1-en-1-SO-peroxol. The protein has a fifth glycosylation site at position 308 of its sequence, in addition to the usual 4 glycosylation sites that other allinases contain.
7. 2 (E)-prop-1-en-1-SO-peroxol => thiosulfinate + H2O (RXN-8912; spontaneous)
8. (E)-prop-1-en-1-SO-peroxol => (Z)-propanethial oxide (EC 5.3.99.12; RXN-8911)
   enzyme: lachrymatory factor synthase [Allium cepa], encoded by lfs; evidence: PMID 12384686. Note: A cDNA clone isolated from onion Allium cepa bulbs. The cDNA was recombinantly expressed in E. coli and the molecular weight of the protein was determined at 19.0 kDa. The protein was shown to catalyze the conversion of (E)-prop-1-en-1-SO-peroxol into the (Z)-propanethial oxide lachrymatory factor.
   follows step 6
9. 2-aminoprop-2-enoate + H2O => pyruvate + ammonium (RXN-8899; spontaneous)

Genes (4): oxidase, cysteine sulfoxide lyase, ALLACA1, lfs
